A drug

Properties
- Formula: C11H11N5
- Exact mass: 213.1014
- Mol weight: 213.24

Efficacy
- Analgesic (urinary tract)

This drug is Phenazopyridine (INN).
KEGG drug D08346
Also called: Fenazopiridina (TN)

Classification
- Anatomical Therapeutic Chemical (ATC) classification > G GENITO URINARY SYSTEM AND SEX HORMONES > G04 UROLOGICALS > G04B UROLOGICALS > G04BX Other urologicals > G04BX06 Phenazopyridine

Comment
- Same as: C07429
- ATC code: G04BX06
- Chemical structure group: DG00488

Cross-references
- CAS: 94-78-0
- PubChem: 96025033
- ChEBI: 71416
- LigandBox: D08346
- NIKKAJI: J4.703A
